ModelSEED biochemistry: EC 5.2.1

33 reactions.

beta-D-Glucosyl-2-coumarate <=> beta-D-Glucosyl-2-coumarinate
  R04686, rxn03203; EC 5.2.1.-; dG'0 0.0 +/- 0.0 kcal/mol (eQuilibrator); KEGG R04686; MetaCyc RXN-8035
7,9,7',9'-Tetra-cis-lycopene <=> Lycopene
  7,9,7',9'-tetracis-lycopene cis-trans-isomerase, rxn07343; EC 5.2.1.-, 5.2.1.13; dG'0 0.0 +/- 0.0 kcal/mol (eQuilibrator); KEGG R07512; MetaCyc RXN-8042; Rhea 30971, 30972, 30973, 30974; also called CRTISO; ZEBRA2 (gene name); carotene cis-trans isomerase; carotene isomerase
trans-Geranyl-CoA <=> Geranoyl-CoA
  R08098, rxn07887; EC 5.2.1.-; dG'0 0.0 +/- 0.0 kcal/mol (eQuilibrator); KEGG R08098
7,9,9'-tricis-Neurosporene <=> 9'-cis-neurosporene
  RXN-11400.c, rxn21783; EC 5.2.1.-; dG'0 0.0 +/- 0.0 kcal/mol (eQuilibrator); MetaCyc RXN-11400
7',9'-cis-lycopene <=> Lycopene
  RXN-11402.c, rxn21785; EC 5.2.1.-; dG'0 0.0 +/- 0.0 kcal/mol (eQuilibrator); MetaCyc RXN-11402
trans-neoxanthin <=> 9'-cis-Neoxanthin
  neoxanthin isomerase, rxn24593; EC 5.2.1.-; MetaCyc RXN-8074
Abscisic alcohol <=> trans-ABA alcohol
  RXN4FS-21.c, rxn26765; EC 5.2.1.-; dG'0 0.0 +/- 0.0 kcal/mol (eQuilibrator); MetaCyc RXN4FS-21
7,9,7',9'-Tetra-cis-lycopene <=> Lycopene
  RXN-8042.d, rxn28390; EC 5.2.1.-, 5.2.1.13; dG'0 0.0 +/- 0.0 kcal/mol (eQuilibrator); KEGG R07512; MetaCyc RXN-8042; Rhea 30971, 30972, 30973, 30974; also called 7,9,7',9'-tetracis-lycopene cis-trans-isomerase; CRTISO; ZEBRA2 (gene name); carotene cis-trans isomerase; obsolete duplicate of rxn07343
trans-neoxanthin <=> 9'-cis-Neoxanthin
  RXN-8074, rxn32310; EC 5.2.1.-; MetaCyc RXN-8074; also called neoxanthin isomerase; obsolete duplicate of rxn24593
beta-D-Glucosyl-2-coumarate <=> beta-D-Glucosyl-2-coumarinate
  RXN-8035, rxn33712; EC 5.2.1.-; dG'0 0.0 +/- 0.0 kcal/mol (eQuilibrator); KEGG R04686; MetaCyc RXN-8035; obsolete duplicate of rxn03203, rxn33811
beta-D-Glucosyl-2-coumarate <=> beta-D-Glucosyl-2-coumarinate
  RXN-8035, rxn33811; EC 5.2.1.-; dG'0 0.0 +/- 0.0 kcal/mol (eQuilibrator); KEGG R04686; MetaCyc RXN-8035; obsolete duplicate of rxn03203, rxn33712
beta-Carotene <=> 9-cis-beta-carotene
  beta-carotene isomerase, rxn37739; EC 5.2.1.-, 5.2.1.14; dG'0 0.0 +/- 0.0 kcal/mol (eQuilibrator); KEGG R10282; MetaCyc RXN-13641; Rhea 34455, 34456, 34457, 34458; also called beta-carotene 9-cis-all-trans isomerase
Maleate <=> Fumarate
  Maleate cis-trans-isomerase, rxn00803; EC 5.2.1.1; KEGG R01087; MetaCyc MALEATE-ISOMERASE-RXN; BiGG MALEI; Rhea 13169, 13170, 13171, 13172; also called maleate isomerase
4-Maleylacetoacetate <=> Fumarylacetoacetate
  4-Maleylacetoacetate cis-trans-isomerase, rxn02276; EC 5.2.1.2; dG'0 -0.0 +/- 0.0 kcal/mol (eQuilibrator); KEGG R03181; MetaCyc MALEYLACETOACETATE-ISOMERASE-RXN; BiGG MACACI, MLACI, U59; Rhea 14817, 14818, 14819, 14820; also called Maleyl-acetoacetate isomerase; Maleylacetoacetate isomerase; maleylacetoacetate isomerase; maleylacetoacetic isomerase
Maleylpyruvate <=> 3-Fumarylpyruvate
  3-Maleylpyruvate cis-trans-isomerase, rxn02728; EC 5.2.1.2, 5.2.1.4; dG'0 -0.0 +/- 0.0 kcal/mol (eQuilibrator); KEGG R03868; MetaCyc MALEYLPYRUVATE-ISOMERASE-RXN; Rhea 17393, 17394, 17395, 17396; also called maleylpyruvate isomerase
4-Maleylacetoacetate <=> Fumarylacetoacetate
  Maleylacetoacetate isomerase, rxn32828; EC 5.2.1.2; dG'0 -0.0 +/- 0.0 kcal/mol (eQuilibrator); KEGG R03181; MetaCyc MALEYLACETOACETATE-ISOMERASE-RXN; BiGG MACACI, MLACI, U59; Rhea 14817, 14818, 14819, 14820; also called 4-Maleylacetoacetate cis-trans-isomerase; 4-maleylacetoacetate cis-trans-isomerase; Maleyl-acetoacetate isomerase; maleylacetoacetic isomerase; obsolete duplicate of rxn02276, rxn32840, rxn35524
4-Maleylacetoacetate <=> Fumarylacetoacetate
  Maleylacetoacetate isomerase, rxn32840; EC 5.2.1.2; dG'0 -0.0 +/- 0.0 kcal/mol (eQuilibrator); KEGG R03181; MetaCyc MALEYLACETOACETATE-ISOMERASE-RXN; BiGG MACACI, MLACI, U59; Rhea 14817, 14818, 14819, 14820; also called 4-Maleylacetoacetate cis-trans-isomerase; 4-maleylacetoacetate cis-trans-isomerase; Maleyl-acetoacetate isomerase; maleylacetoacetic isomerase; obsolete duplicate of rxn02276, rxn32828, rxn35524
4-Maleylacetoacetate <=> Fumarylacetoacetate
  maleylacetoacetate isomerase, nucleus, rxn35524; EC 5.2.1.2; dG'0 -0.0 +/- 0.0 kcal/mol (eQuilibrator); KEGG R03181; MetaCyc MALEYLACETOACETATE-ISOMERASE-RXN; BiGG MACACI, MLACI, U59; Rhea 14817, 14818, 14819, 14820; also called 4-Maleylacetoacetate cis-trans-isomerase; 4-maleylacetoacetate cis-trans-isomerase; Maleyl-acetoacetate isomerase; Maleylacetoacetate isomerase; obsolete duplicate of rxn02276, rxn32828, rxn32840
Retinal <=> 11-cis-Retinal
  all-trans-Retinal 11-cis-trans-isomerase, rxn01532; EC 5.2.1.3; dG'0 1.8 +/- 0.0 kcal/mol (openTECR); KEGG R02126
Linoleate <=> (9Z,11E)-Octadecadienoic acid
  9-cis,12-cis-Octadecadienoate delta12-cis-delta11-trans-isomerase, rxn02591; EC 5.2.1.5; dG'0 -2.5 +/- 0.0 kcal/mol (openTECR); KEGG R03627; MetaCyc LINOLEATE-ISOMERASE-RXN; Rhea 17381, 17382, 17383, 17384; also called linoleate delta12-cis-delta11-trans-isomerase; linoleate isomerase; linoleic acid isomerase
(E)-2-(2-Furyl)-3-(5-nitro-2-furyl)acrylamide <=> (Z)-2-(2-Furyl)-3-(5-nitro-2-furyl)acrylamide
  (E)-2-(2-Furyl)-3-(5-nitro-2-furyl)acrylamide cis-trans-isomerase, rxn03125; EC 5.2.1.6; dG'0 0.0 +/- 0.0 kcal/mol (eQuilibrator); KEGG R04538; MetaCyc FURYLFURAMIDE-ISOMERASE-RXN; Rhea 21848, 21849, 21850, 21851; also called 2-(2-furyl)-3-(5-nitro-2-furyl)acrylamide cis-trans-isomerase; furylfuramide isomerase
Retinol <=> 11-cis-Retinol
  all-trans-Retinol 11-cis-trans-isomerase, rxn01703; EC 5.2.1.7; dG'0 -3.7 +/- 0.6 kcal/mol (eQuilibrator); KEGG R02369; Rhea 19141, 19142, 19143, 19144
Peptidylproline (omega=180) <=> Peptidylproline (omega=0)
  Peptidylproline cis-trans-isomerase, rxn06633; EC 5.2.1.8; KEGG R04273; MetaCyc PEPTIDYLPROLYL-ISOMERASE-RXN; also called Cyclophilin; PPIase; Peptidylprolyl cis-trans isomerase; Peptidylprolyl isomerase
Peptidylproline (omega=180) <=> Peptidylproline (omega=0)
  PPIase, rxn20517; EC 5.2.1.8; KEGG R04273; MetaCyc PEPTIDYLPROLYL-ISOMERASE-RXN; also called Cyclophilin; Peptidylproline cis-trans-isomerase; Peptidylprolyl cis-trans isomerase; Peptidylprolyl isomerase; obsolete duplicate of rxn06633, rxn28055, rxn28056, rxn28057, rxn38248, rxn38249
Peptidylproline (omega=180) <=> Peptidylproline (omega=0)
  PEPTIDYLPROLYL-ISOMERASE-RXN.d, rxn28055; EC 5.2.1.8; KEGG R04273; MetaCyc PEPTIDYLPROLYL-ISOMERASE-RXN; also called Cyclophilin; PPIase; Peptidylproline cis-trans-isomerase; Peptidylprolyl cis-trans isomerase; obsolete duplicate of rxn06633, rxn20517, rxn28056, rxn28057, rxn38248, rxn38249
Peptidylproline (omega=180) <=> Peptidylproline (omega=0)
  Cyclophilin, rxn28056; EC 5.2.1.8; KEGG R04273; MetaCyc PEPTIDYLPROLYL-ISOMERASE-RXN; also called PPIase; Peptidylproline cis-trans-isomerase; Peptidylprolyl cis-trans isomerase; Peptidylprolyl isomerase; obsolete duplicate of rxn06633, rxn20517, rxn28055, rxn28057, rxn38248, rxn38249
Peptidylproline (omega=180) <=> Peptidylproline (omega=0)
  PEPTIDYLPROLYL-ISOMERASE-RXN.n, rxn28057; EC 5.2.1.8; KEGG R04273; MetaCyc PEPTIDYLPROLYL-ISOMERASE-RXN; also called Cyclophilin; PPIase; Peptidylproline cis-trans-isomerase; Peptidylprolyl cis-trans isomerase; obsolete duplicate of rxn06633, rxn20517, rxn28055, rxn28056, rxn38248, rxn38249
Peptidylproline (omega=180) <=> Peptidylproline (omega=0)
  PEPTIDYLPROLYL-ISOMERASE-RXN.e, rxn38248; EC 5.2.1.8; KEGG R04273; MetaCyc PEPTIDYLPROLYL-ISOMERASE-RXN; also called Cyclophilin; PPIase; Peptidylproline cis-trans-isomerase; Peptidylprolyl cis-trans isomerase; obsolete duplicate of rxn06633, rxn20517, rxn28055, rxn28056, rxn28057, rxn38249
Peptidylproline (omega=180) <=> Peptidylproline (omega=0)
  PEPTIDYLPROLYL-ISOMERASE-RXN.w, rxn38249; EC 5.2.1.8; KEGG R04273; MetaCyc PEPTIDYLPROLYL-ISOMERASE-RXN; also called Cyclophilin; PPIase; Peptidylproline cis-trans-isomerase; Peptidylprolyl cis-trans isomerase; obsolete duplicate of rxn06633, rxn20517, rxn28055, rxn28056, rxn28057, rxn38248
2-trans,6-trans-Farnesol <=> 2-cis,6-trans-Farnesol
  2-trans,6-trans-Farnesol 2-cis-trans-isomerase, rxn02338; EC 5.2.1.9; dG'0 0.0 +/- 0.0 kcal/mol (eQuilibrator); KEGG R03265; MetaCyc FARNESOL-2-ISOMERASE-RXN; Rhea 13401, 13402, 13403, 13404; also called (2E,6E)-farnesol 2-cis-trans-isomerase; farnesol 2-isomerase; farnesol isomerase
cis-2-Chlorodienelactone <=> trans-2-Chlorodienelactone
  cis-2-Chloro-4-carboxymethylenebut-2-en-1,4-olide cis-trans-isomerase, rxn03142; EC 5.2.1.10; dG'0 0.0 +/- 0.0 kcal/mol (eQuilibrator); KEGG R04576; MetaCyc 5.2.1.10-RXN; Rhea 10924, 10925, 10926, 10927; also called 2-chloro-4-carboxymethylenebut-2-en-1,4-olide cis-trans-isomerase; 2-chloro-4-carboxymethylenebut-2-en-1,4-olide isomerase; 2-chlorocarboxymethylenebutenolide isomerase; chlorodienelactone isomerase
9,15,9'-tricis-zeta-Carotene <=> 9,9'-Di-cis-zeta-carotene
  9,15,9'-tricis-zeta-carotene cis-trans-isomerase, rxn16498; EC 5.2.1.12; dG'0 0.0 +/- 0.0 kcal/mol (eQuilibrator); KEGG R09655; MetaCyc RXN-11354; Rhea 30967, 30968, 30969, 30970; also called 15-cis-zeta-carotene isomerase; Z-ISO; zeta-carotene isomerase
9,15,9'-tricis-zeta-Carotene <=> 9,9'-Di-cis-zeta-carotene
  9,15,9'-tricis-zeta-carotene cis-trans-isomerase, rxn21665; EC 5.2.1.12; dG'0 0.0 +/- 0.0 kcal/mol (eQuilibrator); KEGG R09655; MetaCyc RXN-11354; Rhea 30967, 30968, 30969, 30970; also called 15-cis-zeta-carotene isomerase; Z-ISO; zeta-carotene isomerase; obsolete duplicate of rxn16498